PDK3: pathway-derived functional interactions
Reactome functional interaction network. Organism: Homo sapiens.

- PDK3 acts on [catalysis] DLAT, DLD, PDHA1, PDHA2, PDHB, PDHX.
- PDK3 is inhibited by (-) [inhibition] PDK2.